A drug

Properties
Component: Peony root, Cinnamon bark, Jujube, Glycyrrhiza, Rhubarb, Ginger

Efficacy
Laxative

Name of this drug: Keishikashakuyakudaioto
KEGG drug D06942

Classification
Therapeutic category of drugs in Japan > 5  Crude drugs and Chinese medicine formulations > 52  Traditional Chinese medicines > 520  Traditional Chinese medicines > 5200  Traditional Chinese medicines
Classification of Japanese OTC drugs > Kampo preparations > 78 Kampo formulas (210 formulas)
Risk category of Japanese OTC drugs > Second-class OTC drugs > TCM formulas > Keishikashakuyakudaioto
Traditional Chinese Medicine in Japan > Formulas > Purgative formulas > Purgative formulas

Comment
Therapeutic category: 5200
Product: D06942<JP>

Cross-references
PubChem: 51091284
